1'-[1,2-diacyl-sn-glycero-3-phospho],3'-[1-acyl-sn-glycero-3-phospho]-glycerol + (5Z,8Z,11Z,14Z)-eicosatetraenoyl-CoA = 1'-[1,2-diacyl-sn-glycero-3-phospho],3'-[1-acyl,2-(5Z,8Z,11Z,14Z)-eicosatetraenoyl-sn-glycero-3-phospho]-glycerol + CoA
Rhea reaction RHEA:38635

Left side:
- 1'-[1,2-diacyl-sn-glycero-3-phospho],3'-[1-acyl-sn-glycero-3-phospho]-glycerol [2-monolysocardiolipin(2−)]: CHEBI:64743; formula C12H17O16P2R3, charge -2; SMILES [1*]C(=O)OC[C@H](COP(=O)([O-])OCC(O)COP(=O)([O-])OC[C@H](O)COC([3*])=O)OC([2*])=O
- (5Z,8Z,11Z,14Z)-eicosatetraenoyl-CoA [arachidonoyl-CoA(4−)]: CHEBI:57368; formula C41H62N7O17P3S, charge -4; SMILES CCCCC/C=C\C/C=C\C/C=C\C/C=C\CCCC(=O)SCCNC(=O)CCNC(=O)[C@H](O)C(C)(C)COP(=O)([O-])OP(=O)([O-])OC[C@H]1O[C@@H](n2cnc3c(N)ncnc32)[C@H](O)[C@@H]1OP(=O)([O-])[O-]
Right side:
- 1'-[1,2-diacyl-sn-glycero-3-phospho],3'-[1-acyl,2-(5Z,8Z,11Z,14Z)-eicosatetraenoyl-sn-glycero-3-phospho]-glycerol [2'-arachidonoylcardiolipin(2−)]: CHEBI:75995; formula C32H47O17P2R3, charge -2; SMILES *C(=O)OC[C@H](COP(=O)([O-])OCC(O)COP(=O)([O-])OC[C@@H](COC(*)=O)OC(=O)CCC/C=C\C/C=C\C/C=C\C/C=C\CCCCC)OC(*)=O
- CoA [coenzyme A(4−)]: CHEBI:57287; formula C21H32N7O16P3S, charge -4; SMILES CC(C)(COP(=O)([O-])OP(=O)([O-])OC[C@H]1O[C@@H](n2cnc3c(N)ncnc32)[C@H](O)[C@@H]1OP(=O)([O-])[O-])[C@@H](O)C(=O)NCCC(=O)NCCS
Reaction SMILES (left to right): [1*]C(=O)OC[C@H](COP(=O)([O-])OCC(O)COP(=O)([O-])OC[C@H](O)COC([3*])=O)OC([2*])=O.CCCCC/C=C\C/C=C\C/C=C\C/C=C\CCCC(=O)SCCNC(=O)CCNC(=O)[C@H](O)C(C)(C)COP(=O)([O-])OP(=O)([O-])OC[C@H]1O[C@@H](N2C=NC3=C2N=CN=C3N)[C@H](O)[C@@H]1OP(=O)([O-])[O-]>>*C(=O)OC[C@H](COP(=O)([O-])OCC(O)COP(=O)([O-])OC[C@@H](COC(*)=O)OC(=O)CCC/C=C\C/C=C\C/C=C\C/C=C\CCCCC)OC(*)=O.CC(C)(COP(=O)([O-])OP(=O)([O-])OC[C@H]1O[C@@H](N2C=NC3=C2N=CN=C3N)[C@H](O)[C@@H]1OP(=O)([O-])[O-])[C@@H](O)C(=O)NCCC(=O)NCCS
Status: approved, chemically balanced.

Enzymes curated in Swiss-Prot (4 proteins, 4 organisms):
- Mus musculus (Mouse): Lclat1, Lysocardiolipin acyltransferase 1 (Q3UN02; physiological direction left-to-right; experimental; PMID:15152008)
- Danio rerio (Zebrafish) (Brachydanio rerio): lclat1, Lysocardiolipin acyltransferase 1 (Q6NYV8; physiological direction left-to-right; by similarity)
- Gallus gallus (Chicken): LCLAT1, Lysocardiolipin acyltransferase 1 (Q5F3X0; physiological direction left-to-right; by similarity)
- Homo sapiens (Human): LCLAT1, Lysocardiolipin acyltransferase 1 (Q6UWP7; physiological direction left-to-right; by similarity)

Literature: PMID:15152008
